Reaction: ATP + Coenzyme A + 4-Iodobenzoate <-> Diphosphate + AMP + 4-Iodobenzoyl-CoA (SABIO-RK)
MetaNetX Reaction: MNXR131914

Pseudomonas sp.: 4-chlorobenzoate---CoA ligase (EC 6.2.1.33), A5JTM6. Source: Isolation and characterization of the three polypeptide components of 4-chlorobenzoate dehalogenase from Pseudomonas sp. strain CBS-3 (PMID 1610806).
  4-Iodobenzoate + Coenzyme A + ATP => Diphosphate + 4-Iodobenzoyl-CoA + AMP; cofactor Mg2+; rate law Michaelis-Menten; recombinant; pH 7.5, 25 °C; concentration(ATP) 0.005 M, concentration(Coenzyme A) 0.0008 M, concentration(Mg2+) 0.007 M, kcat/Km(4-Iodobenzoate) 8.2e+05 M^-1 s^-1, concentration(unknown compound) 0 to 8.334e-06 katal l^-1, kcat 14 ± 2 s^-1, concentration(4-Iodobenzoate) 1e-05 to 0.0001 M, Km(4-Iodobenzoate) 1.7e-05 ± 6e-06 M